A KEGG organism pathway
Organism: Homo sapiens (human) (Eukaryotes > Animals > Mammals > Primates)

[Interactions and regulation]
  IL2 group (IL2, IL4, IL7, IL9, IL15, IL21, TSLP) activates the complex of IL2RA group (IL2RA, IL2RB, IL2RG, IL4R, IL7R, IL9R, IL15RA, IL21R, CRLF2) + JAK1/JAK3.
  The complex of IL2RA group + JAK1/JAK3 activates STAT1 group (STAT1, STAT3, STAT5A, STAT5B, STAT6) by phosphorylation.
  STAT1 group changes state to STAT1 group.
  STAT1 group induces expression of CISH, SOCS4 group (SOCS4, SOCS7, SOCS1, SOCS2, SOCS3, SOCS6, SOCS5), BCL2, BCL2L1, MCL1, PIM1, MYC, CCND1/CCND2/CCND3, CDKN1A, AOX1 and GFAP.
  CISH inhibits STAT1 group, STAT5A/STAT5B, STAT1/STAT3/STAT6, STAT3, STAT3/STAT4, STAT3/STAT5A/STAT5B, STAT1/STAT2 and STAT1/STAT3.
  STAT3 changes state to STAT3.
  STAT3 induces expression of CISH, SOCS4 group, BCL2, BCL2L1, MCL1, PIM1, MYC, CCND1/CCND2/CCND3, CDKN1A, AOX1 and GFAP.
  SOCS4 group inhibits JAK1/JAK3, JAK2, the complex of JAK1/JAK2 + TYK2, the complex of JAK1/JAK3 + TYK2, the complex of JAK2 + TYK2, the complex of JAK1 + TYK2 and JAK1/JAK2.
  JAK1/JAK3 activates PTPN11 and PIK3CA group (PIK3CA, PIK3CB, PIK3CD, PIK3R1, PIK3R2, PIK3R3, P3R3URF-PIK3R3) by phosphorylation.
  PIK3CA group indirectly activates AKT3/AKT1/AKT2.
  AKT3/AKT1/AKT2 indirectly activates MTOR.
  The complex of JAK1/JAK3 + TYK2 activates PTPN11 and PIK3CA group by phosphorylation.
  The complex of JAK1/JAK2 + TYK2 activates PTPN11 and PIK3CA group by phosphorylation.
  JAK2 activates PTPN11 and PIK3CA group by phosphorylation.
  The complex of JAK1 + TYK2 activates PTPN11 and PIK3CA group by phosphorylation.
  The complex of JAK2 + TYK2 activates PTPN11 and PIK3CA group by phosphorylation.
  JAK1/JAK2 activates PTPN11 and PIK3CA group by phosphorylation.
  STAT1/STAT3/STAT6 changes state to STAT1/STAT3/STAT6.
  STAT1/STAT3/STAT6 induces expression of CISH, SOCS4 group, BCL2, BCL2L1, MCL1, PIM1, MYC, CCND1/CCND2/CCND3, CDKN1A, AOX1 and GFAP.
  STAT5A/STAT5B changes state to STAT5A/STAT5B.
  STAT5A/STAT5B induces expression of CISH, SOCS4 group, BCL2, BCL2L1, MCL1, PIM1, MYC, CCND1/CCND2/CCND3, CDKN1A, AOX1 and GFAP.
  STAT1/STAT2 changes state to STAT1/STAT2.
  STAT1/STAT2 induces expression of CISH, SOCS4 group, BCL2, BCL2L1, MCL1, PIM1, MYC, CCND1/CCND2/CCND3, CDKN1A, AOX1 and GFAP.
  STAT3/STAT5A/STAT5B changes state to STAT3/STAT5A/STAT5B.
  STAT3/STAT5A/STAT5B induces expression of CISH, SOCS4 group, BCL2, BCL2L1, MCL1, PIM1, MYC, CCND1/CCND2/CCND3, CDKN1A, AOX1 and GFAP.
  STAT3/STAT4 changes state to STAT3/STAT4.
  STAT3/STAT4 induces expression of CISH, SOCS4 group, BCL2, BCL2L1, MCL1, PIM1, MYC, CCND1/CCND2/CCND3, CDKN1A, AOX1 and GFAP.
  STAT1/STAT3 changes state to STAT1/STAT3.
  STAT1/STAT3 induces expression of CISH, SOCS4 group, BCL2, BCL2L1, MCL1, PIM1, MYC, CCND1/CCND2/CCND3, CDKN1A, AOX1 and GFAP.
  STAT1/STAT3 changes state to STAT1/STAT3.
  STAT1/STAT3 induces expression of CISH, SOCS4 group, BCL2, BCL2L1, MCL1, PIM1, MYC, CCND1/CCND2/CCND3, CDKN1A, AOX1 and GFAP.
  PTPN2 inhibits JAK1/JAK3, JAK2, the complex of JAK1/JAK2 + TYK2, the complex of JAK1/JAK3 + TYK2, the complex of JAK2 + TYK2, the complex of JAK1 + TYK2 and JAK1/JAK2 by dephosphorylation.
  PTPN6 inhibits JAK1/JAK3, JAK2, the complex of JAK1/JAK2 + TYK2, the complex of JAK1/JAK3 + TYK2, the complex of JAK2 + TYK2, the complex of JAK1 + TYK2 and JAK1/JAK2 by dephosphorylation.
  STAM2/STAM activates JAK1/JAK3, JAK2, the complex of JAK1/JAK2 + TYK2, the complex of JAK1/JAK3 + TYK2, the complex of JAK2 + TYK2, the complex of JAK1 + TYK2 and JAK1/JAK2.
  CSF2/IL3/IL5 activates the complex of JAK2 + CSF2RA group (CSF2RA, CSF2RB, IL3RA, IL5RA).
  The complex of JAK2 + CSF2RA group activates STAT5A/STAT5B by phosphorylation.
  CNTF group (CNTF, CTF1, CLCF1, IL27, IL6, IL11, IL13, IL31, LIF, OSM) activates the complex of JAK1/JAK2 + CNTFR group (CNTFR, IL31RA, IL4R, IL6R, IL6ST, IL11RA, IL13RA1, IL13RA2, LIFR, OSMR, IL27RA) + TYK2.
  The complex of JAK1/JAK2 + CNTFR group + TYK2 activates STAT1/STAT3/STAT6 by phosphorylation.
  IL24 group (IL24, IL19, IL10, IL20, IL22, IL26) activates the complex of IL22RA2 group (IL22RA2, IL10RA, IL10RB, IL20RA, IL20RB, IL22RA1) + JAK1/JAK3 + TYK2.
  The complex of IL22RA2 group + JAK1/JAK3 + TYK2 activates STAT3 by phosphorylation.
  PTPN2 inhibits STAT1 group, STAT5A/STAT5B, STAT1/STAT3/STAT6, STAT3, STAT3/STAT4, STAT3/STAT5A/STAT5B, STAT1/STAT2 and STAT1/STAT3 by dephosphorylation.
  PIAS3 group (PIAS3, PIAS4, PIAS1, PIAS2) inhibits STAT1 group, STAT5A/STAT5B, STAT1/STAT3/STAT6, STAT3, STAT3/STAT4, STAT3/STAT5A/STAT5B, STAT1/STAT2 and STAT1/STAT3.
  IL12A/IL12B/IL23A activates the complex of JAK2 + IL23R/IL12RB1/IL12RB2 + TYK2.
  The complex of JAK2 + IL23R/IL12RB1/IL12RB2 + TYK2 activates STAT3/STAT4 by phosphorylation.
  CSF3 group (CSF3, CSH1, CSH2, CSHL1, EPO, GH1, GH2, LEP, PRL, THPO) activates the complex of JAK2 + CSF3R group (CSF3R, EPOR, GHR, LEPR, MPL, PRLR).
  The complex of JAK2 + CSF3R group activates STAT3/STAT5A/STAT5B by phosphorylation.
  IFNL2 group (IFNL2, IFNL3, IFNL1, IFNE, IFNA1, IFNA2, IFNA4, IFNA5, IFNA6, IFNA7, IFNA8, IFNA10, IFNA13, IFNA14, IFNA16, IFNA17, IFNA21, IFNB1, IFNW1, IFNK) activates the complex of JAK1 + IFNLR1 group (IFNLR1, IFNAR1, IFNAR2, IL10RB) + TYK2.
  The complex of JAK1 + IFNLR1 group + TYK2 activates STAT1/STAT2 by phosphorylation.
  CREBBP/EP300 activates STAT1 group, STAT5A/STAT5B, STAT1/STAT3/STAT6, STAT3, STAT3/STAT4, STAT3/STAT5A/STAT5B, STAT1/STAT2 and STAT1/STAT3.
  FHL1 ubiquitinates STAT1 group, STAT5A/STAT5B, STAT1/STAT3/STAT6, STAT3, STAT3/STAT4, STAT3/STAT5A/STAT5B, STAT1/STAT2 and STAT1/STAT3.
  IFNG activates the complex of JAK1/JAK2 + IFNGR1/IFNGR2.
  The complex of JAK1/JAK2 + IFNGR1/IFNGR2 activates STAT1/STAT3 by phosphorylation.
  EGF/PDGFA/PDGFB activates the complex of JAK1/JAK2 + EGFR/PDGFRA/PDGFRB.
  The complex of JAK1/JAK2 + EGFR/PDGFRA/PDGFRB activates STAT1/STAT3 by phosphorylation.
  IRF9 binds STAT1/STAT2.
  The complex of GRB2 + PTPN11 activates SOS1/SOS2.
  SOS1/SOS2 activates HRAS.
  HRAS activates RAF1.

[Genes]
  AKT3 (10000): AKT serine/threonine kinase 3 [K04456; EC 2.7.11.1]
  STAM2 (10254): signal transducing adaptor molecule 2 [K04705]
  CDKN1A (1026): cyclin dependent kinase inhibitor 1A [K06625]
  IRF9 (10379): interferon regulatory factor 9 [K04693]
  PIAS3 (10401): protein inhibitor of activated STAT 3 [K16064; EC 2.3.2.-]
  IL24 (11009): interleukin 24 [K05444, K22668]
  P3R3URF-PIK3R3 (110117499): P3R3URF-PIK3R3 readthrough [K02649]
  CISH (1154): cytokine inducible SH2 containing protein [K04701]
  IL22RA2 (116379): interleukin 22 receptor subunit alpha 2 [K05139]
  SOCS4 (122809): suppressor of cytokine signaling 4 [K04697]
  CNTF (1270): ciliary neurotrophic factor [K05420]
  CNTFR (1271): ciliary neurotrophic factor receptor [K05059]
  IL31RA (133396): interleukin 31 receptor A [K22630]
  CREBBP (1387): CREB binding lysine acetyltransferase [K04498; EC 2.3.1.48]
  CSF2 (1437): colony stimulating factor 2 [K05427]
  CSF2RA (1438): colony stimulating factor 2 receptor subunit alpha [K05066]
  CSF2RB (1439): colony stimulating factor 2 receptor subunit beta [K04738]
  CSF3 (1440): colony stimulating factor 3 [K05423]
  CSF3R (1441): colony stimulating factor 3 receptor [K05061]
  CSH1 (1442): chorionic somatomammotropin hormone 1 [K05438]
  CSH2 (1443): chorionic somatomammotropin hormone 2 [K05438]
  CSHL1 (1444): chorionic somatomammotropin hormone like 1 [K05438]
  CTF1 (1489): cardiotrophin 1 [K05422]
  IL23R (149233): interleukin 23 receptor [K05065]
  IFNLR1 (163702): interferon lambda receptor 1 [K05140]
  EGF (1950): epidermal growth factor [K04357]
  EGFR (1956): epidermal growth factor receptor [K04361; EC 2.7.10.1]
  EP300 (2033): EP300 lysine acetyltransferase [K04498; EC 2.3.1.48]
  EPO (2056): erythropoietin [K05437]
  EPOR (2057): erythropoietin receptor [K05079]
  AKT1 (207): AKT serine/threonine kinase 1 [K04456; EC 2.7.11.1]
  AKT2 (208): AKT serine/threonine kinase 2 [K04456; EC 2.7.11.1]
  FHL1 (2273): four and a half LIM domains 1 [K14365]
  CLCF1 (23529): cardiotrophin like cytokine factor 1 [K05421]
  IL27 (246778): interleukin 27 [K22629]
  MTOR (2475): mechanistic target of rapamycin kinase [K07203; EC 2.7.11.1]
  GFAP (2670): glial fibrillary acidic protein [K05640]
  GH1 (2688): growth hormone 1 [K05438]
  GH2 (2689): growth hormone 2 [K05438]
  GHR (2690): growth hormone receptor [K05080]
  IFNL2 (282616): interferon lambda 2 [K05447, K22669]
  IFNL3 (282617): interferon lambda 3 [K05447, K22669]
  IFNL1 (282618): interferon lambda 1 [K05447]
  GRB2 (2885): growth factor receptor bound protein 2 [K04364]
  IL19 (29949): interleukin 19 [K05444]
  SOCS7 (30837): suppressor of cytokine signaling 7 [K04699]
  AOX1 (316): aldehyde oxidase 1 [K00157; EC 1.2.3.1]
  HRAS (3265): HRas proto-oncogene, GTPase [K02833]
  IFNE (338376): interferon epsilon [K05442]
  IFNA1 (3439): interferon alpha 1 [K05414]
  IFNA2 (3440): interferon alpha 2 [K05414]
  IFNA4 (3441): interferon alpha 4 [K05414]
  IFNA5 (3442): interferon alpha 5 [K05414]
  IFNA6 (3443): interferon alpha 6 [K05414]
  IFNA7 (3444): interferon alpha 7 [K05414]
  IFNA8 (3445): interferon alpha 8 [K05414]
  IFNA10 (3446): interferon alpha 10 [K05414]
  IFNA13 (3447): interferon alpha 13 [K05414]
  IFNA14 (3448): interferon alpha 14 [K05414]
  IFNA16 (3449): interferon alpha 16 [K05414]
  IFNA17 (3451): interferon alpha 17 [K05414]
  IFNA21 (3452): interferon alpha 21 [K05414]
  IFNAR1 (3454): interferon alpha and beta receptor subunit 1 [K05130]
  IFNAR2 (3455): interferon alpha and beta receptor subunit 2 [K05131]
  IFNB1 (3456): interferon beta 1 [K05415]
  IFNG (3458): interferon gamma [K04687]
  IFNGR1 (3459): interferon gamma receptor 1 [K05132]
  IFNGR2 (3460): interferon gamma receptor 2 [K05133]
  IFNW1 (3467): interferon omega 1 [K05440]
  IL2 (3558): interleukin 2 [K05429]
  IL2RA (3559): interleukin 2 receptor subunit alpha [K05068]
  IL2RB (3560): interleukin 2 receptor subunit beta [K05069]
  IL2RG (3561): interleukin 2 receptor subunit gamma [K05070]
  IL3 (3562): interleukin 3 [K04736]
  IL3RA (3563): interleukin 3 receptor subunit alpha [K04737]
  IL4 (3565): interleukin 4 [K05430]
  IL4R (3566): interleukin 4 receptor [K05071]
  IL5 (3567): interleukin 5 [K05428]
  IL5RA (3568): interleukin 5 receptor subunit alpha [K05067]
  IL6 (3569): interleukin 6 [K05405]
  IL6R (3570): interleukin 6 receptor [K05055]
  IL6ST (3572): interleukin 6 cytokine family signal transducer [K05060]
  IL7 (3574): interleukin 7 [K05431]
  IL7R (3575): interleukin 7 receptor [K05072]
  IL9 (3578): interleukin 9 [K05432]
  IL9R (3581): interleukin 9 receptor [K05073]
  IL10 (3586): interleukin 10 [K05443]
  IL10RA (3587): interleukin 10 receptor subunit alpha [K05134]
  IL10RB (3588): interleukin 10 receptor subunit beta [K05135]
  IL11 (3589): interleukin 11 [K05417]
  IL11RA (3590): interleukin 11 receptor subunit alpha [K05056]
  IL12A (3592): interleukin 12A [K05406]
  IL12B (3593): interleukin 12B [K05425]
  IL12RB1 (3594): interleukin 12 receptor subunit beta 1 [K05063]
  IL12RB2 (3595): interleukin 12 receptor subunit beta 2 [K05064]
  IL13 (3596): interleukin 13 [K05435]
  IL13RA1 (3597): interleukin 13 receptor subunit alpha 1 [K05076]
  IL13RA2 (3598): interleukin 13 receptor subunit alpha 2 [K05077]
  IL15 (3600): interleukin 15 [K05433]
  IL15RA (3601): interleukin 15 receptor subunit alpha [K05074]
  JAK1 (3716): Janus kinase 1 [K11217; EC 2.7.10.2]
  JAK2 (3717): Janus kinase 2 [K04447; EC 2.7.10.2]
  JAK3 (3718): Janus kinase 3 [K11218; EC 2.7.10.2]
  IL31 (386653): interleukin 31 [K22631]
  LEP (3952): leptin [K05424]
  LEPR (3953): leptin receptor [K05062]
  LIF (3976): LIF interleukin 6 family cytokine [K05419]
  LIFR (3977): LIF receptor subunit alpha [K05058]
  MCL1 (4170): MCL1 apoptosis regulator, BCL2 family member [K02539]
  MPL (4352): MPL proto-oncogene, thrombopoietin receptor [K05082]
  MYC (4609): MYC proto-oncogene, bHLH transcription factor [K04377]
  OSM (5008): oncostatin M [K05418]
  IL20 (50604): interleukin 20 [K05444, K22667]
  IL21R (50615): interleukin 21 receptor [K05075]
  IL22 (50616): interleukin 22 [K05445]
  PDGFA (5154): platelet derived growth factor subunit A [K04359]
  PDGFB (5155): platelet derived growth factor subunit B [K04359, K17386]
  PDGFRA (5156): platelet derived growth factor receptor alpha [K04363; EC 2.7.10.1]
  IL23A (51561): interleukin 23 subunit alpha [K05426]
  PIAS4 (51588): protein inhibitor of activated STAT 4 [K16065; EC 2.3.2.27]
  PDGFRB (5159): platelet derived growth factor receptor beta [K05089; EC 2.7.10.1]
  PIK3CA (5290): phosphatidylinositol-4,5-bisphosphate 3-kinase catalytic subunit alpha [K00922; EC 2.7.1.153]
  PIK3CB (5291): phosphatidylinositol-4,5-bisphosphate 3-kinase catalytic subunit beta [K00922; EC 2.7.1.153]
  PIM1 (5292): Pim-1 proto-oncogene, serine/threonine kinase [K04702; EC 2.7.11.1]
  PIK3CD (5293): phosphatidylinositol-4,5-bisphosphate 3-kinase catalytic subunit delta [K00922; EC 2.7.1.153]
  PIK3R1 (5295): phosphoinositide-3-kinase regulatory subunit 1 [K02649]
  PIK3R2 (5296): phosphoinositide-3-kinase regulatory subunit 2 [K02649]
  IL20RA (53832): interleukin 20 receptor subunit alpha [K05136]
  IL20RB (53833): interleukin 20 receptor subunit beta [K05137]
  IL26 (55801): interleukin 26 [K05446]
  PRL (5617): prolactin [K05439]
  PRLR (5618): prolactin receptor [K05081]
  IFNK (56832): interferon kappa [K05441]
  PTPN2 (5771): protein tyrosine phosphatase non-receptor type 2 [K18026; EC 3.1.3.48]
  PTPN6 (5777): protein tyrosine phosphatase non-receptor type 6 [K05697; EC 3.1.3.48]
  PTPN11 (5781): protein tyrosine phosphatase non-receptor type 11 [K07293; EC 3.1.3.48]
  RAF1 (5894): Raf-1 proto-oncogene, serine/threonine kinase [K04366; EC 2.7.11.1]
  IL22RA1 (58985): interleukin 22 receptor subunit alpha 1 [K05138]
  IL21 (59067): interleukin 21 [K05434]
  CCND1 (595): cyclin D1 [K04503]
  BCL2 (596): BCL2 apoptosis regulator [K02161]
  BCL2L1 (598): BCL2 like 1 [K04570]
  CRLF2 (64109): cytokine receptor like factor 2 [K05078]
  SOS1 (6654): SOS Ras/Rac guanine nucleotide exchange factor 1 [K03099]
  SOS2 (6655): SOS Ras/Rho guanine nucleotide exchange factor 2 [K03099]
  STAT1 (6772): signal transducer and activator of transcription 1 [K11220]
  STAT2 (6773): signal transducer and activator of transcription 2 [K11221]
  STAT3 (6774): signal transducer and activator of transcription 3 [K04692]
  STAT4 (6775): signal transducer and activator of transcription 4 [K11222]
  STAT5A (6776): signal transducer and activator of transcription 5A [K11223]
  STAT5B (6777): signal transducer and activator of transcription 5B [K11224]
  STAT6 (6778): signal transducer and activator of transcription 6 [K11225]
  THPO (7066): thrombopoietin [K06854]
  TYK2 (7297): tyrosine kinase 2 [K11219; EC 2.7.10.2]
  STAM (8027): signal transducing adaptor molecule [K04705]
  PIK3R3 (8503): phosphoinositide-3-kinase regulatory subunit 3 [K02649]
  TSLP (85480): thymic stromal lymphopoietin [K05436]
  PIAS1 (8554): protein inhibitor of activated STAT 1 [K04706; EC 2.3.2.-]
  SOCS1 (8651): suppressor of cytokine signaling 1 [K04694]
  SOCS2 (8835): suppressor of cytokine signaling 2 [K04695]
  CCND2 (894): cyclin D2 [K10151]
  CCND3 (896): cyclin D3 [K10152]
  SOCS3 (9021): suppressor of cytokine signaling 3 [K04696]
  PIAS2 (9063): protein inhibitor of activated STAT 2 [K16063; EC 2.3.2.-]
  OSMR (9180): oncostatin M receptor [K05057]
  SOCS6 (9306): suppressor of cytokine signaling 6 [K04699]
  IL27RA (9466): interleukin 27 receptor subunit alpha [K19598]
  SOCS5 (9655): suppressor of cytokine signaling 5 [K04698]

Name of this pathway: JAK-STAT signaling pathway - Homo sapiens (human)
KEGG pathway hsa04630
Class: Environmental Information Processing > Signal transduction

The Janus kinase/signal transducers and activators of transcription (JAK/STAT) pathway is one of a handful of pleiotropic cascades used to transduce a multitude of signals for development and homeostasis in animals, from humans to flies. In mammals, the JAK/STAT pathway is the principal signaling mechanism for a wide array of cytokines and growth factors. Following the binding of cytokines to their cognate receptor, STATs are activated by members of the JAK family of tyrosine kinases. Once activated, they dimerize and translocate to the nucleus and modulate the expression of target genes. In addition to the activation of STATs, JAKs mediate the recruitment of other molecules such as the MAP kinases, PI3 kinase etc. These molecules process downstream signals via the Ras-Raf-MAP kinase and PI3 kinase pathways which results in the activation of additional transcription factors.

[Network elements]
  Cytokine-Jak-STAT signaling pathway (N00053): Cytokine -> Receptor -> JAK -> STAT => PIM1
  EGF-Jak-STAT signaling pathway (N00094): EGF -> EGFR -> JAK1 -> STAT1/3/5
  IL10 family to Jak-STAT signaling pathway (N00415): (IL10,IL19,IL20,IL22,IL24,IL26) -> ((IL10RB+(IL10RA,IL20RA,IL22RA1)) -> (JAK1+TYK2) -> STAT3
  IL2 family to Jak-STAT signaling pathway (N01554): (IL2,IL4,IL7,IL9,IL15,IL21,TSLP) -> ((IL2RG+IL2RB+(IL2RA,IL15RA),(IL2RG+(IL4R,IL7R,IL9R,IL21R),(IL7R+CRLF2)) -> (JAK1+JAK3) -> (STAT1,STAT3,STAT5,STAT6)
  Hormone-like-cytokine to Jak-STAT signaling pathway (N01555): (EPO,GH,PRL,THPO,CSF3,LEP) -> (EPOR,GHR,PRLR,MPL,CSF3R,LEPR) -> JAK2 -> (STAT5A,STAT5B,STAT3)
  IL6 family to Jak-STAT signaling pathway (N01556): (IL6,IL11,IL13,IL27,IL31,OSM,LIF,CNTF,CTF1,CLCF1) -> ((IL6ST+(IL6R,IL11RA,IL27RA,OSMR,LIFR,CNTFR)),(IL4R+IL13RA),(IL31RA+OSMR)) -> (JAK1+JAK2+TYK2) -> (STAT1,STAT3,STAT6)
  IL12/23 to Jak-STAT signaling pathway (N01557): (IL12,IL23A) -> ((IL12RB1+IL12RB2),(IL12RB1+IL23R)) -> (JAK2+TYK2) -> (STAT3,STAT4)
  Type I interferon to Jak-STAT signaling pathway (N01558): (IFNA,IFNB1,IFNW1,IFNK,IFNE) -> (IFNAR1+IFNAR2) -> (JAK1+TYK2) -> (STAT1+STAT2) == IRF9
  Type II interferon to Jak-STAT signaling pathway (N01559): IFNG -> (IFNGR1,IFNGR2) -> (JAK1+JAK2) -> (STAT1,STAT3) => (IL27,IFNA,IFNG)
  IL3 family to Jak-STAT signaling pathway (N01804): (IL3/5,CSF2) -> (IL3RA,IL5RA,CSF2RA/B) -> JAK2 -> STAT5

[Drugs]
  Interferon alfa-2a (USAN/INN); Interferon beta-1b (USAN/INN); Interferon gamma-1b (USAN/INN); Aldesleukin (USAN/INN); Tocilizumab (USAN/INN); Celmoleukin (genetical recombination) (JP18); Interferon alfacon-1 (USAN/INN); Interferon alfa-2b (USAN); Peginterferon alfa-2a (USAN/INN); Peginterferon alfa-2b (USAN/INN); Teceleukin (USAN); Basiliximab (USAN/INN); Binetrakin (USAN/INN); Epoetin alfa (USAN/INN); Epoetin beta (USAN/INN); Filgrastim (USP/INN); Nartograstim (genetical recombination) (JAN); Lenograstim (USAN/INN); Interferon beta (JAN); Interferon alfa (NAMALWA) (JP18); Interferon gamma-1a (genetical recombination) (JAN); Daclizumab (USAN/INN); Daniplestim (USAN/INN); Dapiclermin (USAN/INN); Darbepoetin alfa (USAN/INN); Denileukin diftitox (USAN/INN); Eltrombopag olamine (JAN/USAN); Epoetin delta (USAN); Interferon alfa-n1 (USAN); Interferon alfa-n3 (USAN); Interferon beta-1a (USAN); Leridistim (USAN/INN); Mepolizumab (USAN/INN); Milodistim (USAN/INN); Molgramostim (USAN/INN); Muplestim (USAN/INN); Oprelvekin (USAN/INN); Pascolizumab (USAN/INN); Pegnartograstim (USAN/INN); Sargramostim (USP/INN); Apilimod mesylate (USAN); Pegfilgrastim (USAN/INN); Interferon gamma-n1 (JAN); Albinterferon alfa-2b (USAN); Reslizumab (USAN); Romiplostim (USAN/INN); Totrombopag choline (USAN); Ustekinumab (USAN/INN); Denenicokin (USAN/INN); Briakinumab (USAN/INN); Lebrikizumab (USAN/INN); Siltuximab (USAN/INN); Tofacitinib citrate (JAN/USAN); Enokizumab (USAN/INN); Mavrilimumab (USAN/INN); Peginesatide (USAN/INN); Peginesatide acetate (JAN/USAN); Ruxolitinib (USAN/INN); Ruxolitinib phosphate (JAN/USAN); Tofacitinib (USAN); Tralokinumab (USAN/INN); Epoetin beta pegol (genetical recombination) (JAN); Epoetin epsilon (INN); Litgenprostucel-L (USAN); Peginterferon lambda-1a (USAN); Sirukumab (USAN); Sarilumab (USAN); Lipegfilgrastim (USAN); Avatrombopag (USAN/INN); Avatrombopag maleate (JAN/USAN); Baricitinib (JAN/USAN/INN); Balugrastim (USAN/INN); Dupilumab (USAN/INN); Gandotinib (USAN/INN); Guselkumab (USAN/INN); Lusutrombopag (JAN/USAN/INN); Peginterferon beta-1a (USAN/INN); Fedratinib (USAN/INN); Napabucasin (JAN/USAN/INN); Epoetin theta (INN); Epoetin zeta (INN); Filgotinib (USAN/INN); Filgotinib hydrochloride (USAN); Momelotinib hydrochloride hydrate (JAN); Itacitinib (USAN/INN); Itacitinib adipate (JAN/USAN); Upadacitinib (USAN/INN); Upadacitinib tartrate (USAN); Pegteograstim (INN); Ropeginterferon alfa-2b (INN); Delgocitinib (JAN/USAN/INN); Upadacitinib hydrate (JAN); Risankizumab (USAN/INN); Satralizumab (USAN/INN); Filgotinib maleate (JAN/USAN); Mirikizumab (USAN/INN); Eflapegrastim (USAN/INN); Somavaratan (USAN/INN); Pegilodecakin (USAN/INN); Fedratinib hydrochloride (USAN); Abrocitinib (JAN/USAN); Brepocitinib (USAN); Brepocitinib tosylate (USAN); Romilkimab (USAN/INN); Gusacitinib (USAN/INN); Gusacitinib hydrochloride (USAN); Inbakicept (USAN/INN); Fletikumab (USAN/INN); Tezepelumab (USAN/INN); Vixarelimab (USAN); Deucravacitinib (JAN/USAN); Nogapendekin alfa (USAN/INN); Deuruxolitinib (USAN); Deuruxolitinib phosphate (USAN); Efmarodocokin alfa (USAN/INN); Murizatoclax (USAN/INN); Tapotoclax (USAN/INN); Ritlecitinib tosylate (USAN); Efbemalenograstim alfa (USAN/INN); Ropsacitinib (USAN); Nezulcitinib (USAN); Depemokimab (USAN); Ivarmacitinib (USAN); Ivarmacitinib sulfate (USAN); Ordesekimab (USAN); Pivekimab (USAN); Pivekimab sunirine (USAN); Rezpegaldesleukin (USAN); Nemvaleukin alfa (USAN/INN); Melredableukin alfa (USAN/INN); Lusvertikimab (USAN/INN); Olokizumab (INN); Golidocitinib (USAN/INN); Povorcitinib (USAN/INN); Povorcitinib phosphate (JAN/USAN); Nanrilkefusp alfa (USAN/INN); Pegenzileukin (USAN/INN); Marlotamig (USAN); Lomedeucitinib (USAN); Anumigilimab (USAN/INN); Bempikibart (USAN/INN); Levilimab (INN); Casdozokitug (USAN/INN); Lepzacitinib (USAN); Ziltivekimab (USAN/INN); Falbikitug (USAN/INN); Eltrombopag choline; Temtokibart (USAN/INN); Imneskibart (USAN); Nogapendekin alfa inbakicept; Vopikitug (USAN/INN); Vamikibart (USAN/INN); Zasocitinib (JAN/USAN/INN); Tilrekimig (USAN); Verekitug (USAN/INN); Ompekimig (USAN); Frevecitinib (USAN/INN); Efepoetin alfa (INN); Londamocitinib (USAN/INN); Londamocitinib xinafoate (USAN); Onvapegleukin alfa (USAN/INN); Pacibekitug (USAN/INN); Lunsekimig (USAN/INN); Bexatamig (USAN/INN); Revakinagene taroretcel (USAN/INN); Solrikitug (USAN/INN); Icotrokinra hydrochloride (JAN/USAN); Efpixileukin alfa (USAN); Tolododekin alfa (USAN); Icotrokinra (USAN/INN); Envudeucitinib (USAN/INN); Envudeucitinib hydrochloride (USAN); Zamzetoclax (USAN/INN); Donzakimig (USAN/INN); Nuvisertib (USAN/INN); Nuvisertib hydrochloride (USAN)

[Related pathways]
  MAPK signaling pathway; Cytokine-cytokine receptor interaction; Cell cycle; Ubiquitin mediated proteolysis; PI3K-Akt signaling pathway; Apoptosis

[References]
  Harrison DA. The Jak/STAT pathway. Cold Spring Harb Perspect Biol 4:a011205 (2012) doi:10.1101/cshperspect.a011205
  Kiu H and Nicholson SE. Biology and significance of the JAK/STAT signalling pathways. Growth Factors 30:88-106 (2012) doi:10.3109/08977194.2012.660936
  Hervas-Stubbs S et al. Direct effects of type I interferons on cells of the immune system. Clin Cancer Res 17:2619-27 (2011) doi:10.1158/1078-0432.CCR-10-1114
  Fish EN and Platanias LC. Interferon receptor signaling in malignancy: a network of cellular pathways defining biological outcomes. Mol Cancer Res 12:1691-703 (2014) doi:10.1158/1541-7786.MCR-14-0450
  Ivanenkov YA et al. Small molecule inhibitors of NF-kB and JAK/STAT signal transduction pathways as promising anti-inflammatory therapeutics. Mini Rev Med Chem 11:55-78 (2011) doi:10.2174/138955711793564079
  O'Shea JJ et al. The JAK-STAT pathway: impact on human disease and therapeutic intervention. Annu Rev Med 66:311-28 (2015) doi:10.1146/annurev-med-051113-024537
  Zoranovic T et al. Regulation of proliferation, cell competition, and cellular growth by the Drosophila JAK-STAT pathway. JAKSTAT 2:e25408 (2013) doi:10.4161/jkst.25408
  Ungureanu D and Silvennoinen O. SLIM trims STATs: ubiquitin E3 ligases provide insights for specificity in the regulation of cytokine signaling. Sci STKE 2005:pe49 (2005) doi:10.1126/stke.3042005pe49
  Richard AJ and Stephens JM. The role of JAK-STAT signaling in adipose tissue function. Biochim Biophys Acta 1842:431-9 (2014) doi:10.1016/j.bbadis.2013.05.030
  Sun Y et al. STAT3 represents a molecular switch possibly inducing astroglial instead of oligodendroglial differentiation of oligodendroglial progenitor cells in Theiler's murine encephalomyelitis. Neuropathol Appl Neurobiol 41:347-70 (2015) doi:10.1111/nan.12133
  Hirano T et al. Roles of STAT3 in mediating the cell growth, differentiation and survival signals relayed through the IL-6 family of cytokine receptors. Oncogene 19:2548-56 (2000) doi:10.1038/sj.onc.1203551
  Rane SG and Reddy EP. Janus kinases: components of multiple signaling pathways. Oncogene 19:5662-79 (2000) doi:10.1038/sj.onc.1203925
  Heim MH. The Jak-STAT pathway: specific signal transduction from the cell membrane to the nucleus. Eur J Clin Invest 26:1-12 (1996) PMID:8682149
  Morris R et al. The molecular details of cytokine signaling via the JAK/STAT pathway. Protein Sci 27:1984-2009 (2018) doi:10.1002/pro.3519
  Tzeng HT et al. Targeting the JAK-STAT pathway in autoimmune diseases and cancers: A focus on molecular mechanisms and therapeutic potential. Biochem Pharmacol 193:114760 (2021) doi:10.1016/j.bcp.2021.114760
  Salas A et al. JAK-STAT pathway targeting for the treatment of inflammatory bowel disease. Nat Rev Gastroenterol Hepatol 17:323-337 (2020) doi:10.1038/s41575-020-0273-0
